Formation of the polybromo-BAF (pBAF) complex

Organism: Homo sapiens
Source: Reactome R-HSA-9933939

Mammalian pBAF (polybromo-associated BAF) complex is paralogous to the RSC (remodel the structure of chromatin) complex of S. cerevisiae (Xue et al, 2000; reviewed in Mittal and Roberts, 2020; Cenik and Shilatifard, 2021; Wang and Tang, 2023). Mammalian pBAF shares many of the same core subunits as cBAF, but is distinguished by the presence of ARID2 in place of ARID1A or B (Wang, Cote et al, 1996; Wang, Xue et al, 1996; Xue et al, 2000; Lemon et al, 2001; Yan et al, 2005; Mashtalir et al, 2018; Mashtalir et al, 2020; de Castro 2017; Wang et al, 2022; Yuan et al, 2022; Feoktistov et al, 2023). pBAF also contains unique subunits PHF10, BRD7 and PBRM (Kaeser et al, 2008; Mashtalir et al, 2018; Mashtalir et al, 2020; Wang et al, 2022; Yuan et al, 2022; reviewed in Mittal and Roberts, 2020; Cenik and Shilatifard, 2021; Innis and Cabot, 2020).
References, PMID: 11078522, 36496390, 32958894, 11780067, 32303701, 35477757, 18809673, 37031881, 28381560, 33053319, 38066320, 33143733, 30343899, 15985610, 8804307, 8895581

Parent pathway: SWI/SNF chromatin remodelers

Steps in order:

Step 1: SMARCC binds SMARCD
Inputs: SMARCD1,2,3 + 2 SMARCC1,2
Outputs: SMARCC dimer:SMARCDs
Takes place in: nucleoplasm
SWI/SNF complex assembly begins by the binding of a dimer of SMARC subunits (SMARCC1 and SMARCC2, also known as BAF155 and BAF 170, respectively) to SMARCD1, 2 or 3 (also known as BAF60A, BAF60B or BAF60C, respectively) (Mashtalir et al, 2018; Mashtalir et al, 2020). SMARCC has been shown to form dimers in all possible combinations, with SMARCC1 homodimers common in human embryonic stem cells (ESCs) and SMARCC1:SMARCC2 heterodimers occurring in differentiated cell types (Ho et al, 2009; Wang et al, 1996). The SMARCC:SMARCD trimer was identified as the initiating core of SWI/SNF assembly on the basis of density sedimentation and cross-linking analysis of HEK293 nuclear extracts (Mashtalir et al, 2018; Mashtalir et al 2020), in contrast to earlier studies that suggested that complex assembly nucleates around a tetramer of SMARCC1, SMARCC2, SMARCA4 and SMARCB1 (Phelan et al, 1999).
Where:
  SMARCD1,2,3 = any of SMARCD1, SMARCD2, SMARCD3
  SMARCC1,2 = any of SMARCC1, SMARCC2
  SMARCC dimer:SMARCDs = complex of SMARCD1,2,3, SMARCC dimers
  SMARCC dimers = any of SMARCC1 dimer, SMARCC1:SMARCC2 dimer, SMARCC2 dimer
  SMARCC1 dimer = complex of 2 SMARCC1
  SMARCC1:SMARCC2 dimer = complex of SMARCC2, SMARCC1
  SMARCC2 dimer = complex of 2 SMARCC2
References, PMID: 33053319, 30343899, 8804307, 10078207, 19279220
Leads to: step 2
Leads on, in another pathway, to: BICRA, BICRAL and BRD9 bind SMARCC dimer:SMARCDs (in Formation of the non-canonical BAF (ncBAF) complex)

Step 2: SMARCE1 and SMARCB1 bind SMARCC dimer:SMARCDs
Inputs: SMARCB1 + SMARCC dimer:SMARCDs + SMARCE1
Outputs: SMARCC dimer:SMARCDs:SMARCE1:SMARCB1
Takes place in: nucleoplasm
After formation of the pBAF core trimer consisting of a dimer of SMARCC1/2 and one copy of SMARCD1/2/3, SMARCE1 and SMARCB1 are recruited (Mashtalir et al, 2018). Crosslinking and knockout studies indicate that the SMARCE1 subunit of the pBAF complex is directly recruited through interaction with the SMARCC dimer (Mashtalir et al, 2018; Mashtalir et al, 2020). Together, the SMARCC homodimer and SMARCD, SMARCE1 and SMARCB1 form the pBAF core module that lies adjacent to the nucleosome (Nakayama et al, 2017; Mashtalir et al, 2018; Mashtalir et al, 2020; He et al, 2020). Knockdown of SMARCE1 or SMARCB1 destabilize pBAF complex assembly, with SMARCE1 knockdown causing an increase in free ARID2 as assessed by gradient sedimentation. SMARCE1 and SMARCB1 are dispensable for the assembly of the ncBAF complex (Mashtalir et al, 2018).
SMARCB1 has a positive C-terminal alpha-helix that mediates contacts with acidic patches on the nucleosome (He et al, 2020; Mashtalir et al, 2020). Mutations in SMARCB1, common in pediatric rhabdoid tumors, affect the targeting of the SWI/SNF complex to enhancers such that recruitment at "super-enhancers" is maintained at the expense of regular, non-super-enhancer regions (Wang et al, 2017; Nakayama et al, 2017).
Where:
  SMARCC dimer:SMARCDs:SMARCE1:SMARCB1 = complex of SMARCB1, SMARCC dimer:SMARCDs, SMARCE1
References, PMID: 28945250, 33053319, 30343899, 32001526, 27941797
Leads to: step 3
Leads on, in another pathway, to: BICRA, BICRAL and BRD9 bind SMARCC dimer:SMARCDs (in Formation of the non-canonical BAF (ncBAF) complex)

Step 3: ARID2 binds SMARCC dimer:SMARCDs:SMARCE1:SMARCB1
Inputs: ARID2 + SMARCC dimer:SMARCDs:SMARCE1:SMARCB1
Outputs: SMARCC dimer:SMARCDs:SMARCE1:SMARCB1:ARID2
Takes place in: nucleoplasm
Recruitment of ARID2 to the forming pBAF complex represent a branching point that distinguishes it from cBAF, which contains ARID1A or ARID1B (Yan et al, 2005; Mashtalir et al, 2018; Mashtalir et al, 2020; Yuan et al, 2022; Wang et al, 2022). ARID2 is a core component of the base module of the pBAF complex and makes contacts with other auxiliary pBAF proteins, including the pBAF-specific PHF10, as well as making non-specific contact with DNA (Yuan et al, 2022; Wang et al, 2022; Pastialou et al, 2005)
Where:
  SMARCC dimer:SMARCDs:SMARCE1:SMARCB1:ARID2 = complex of ARID2, SMARCC dimer:SMARCDs:SMARCE1:SMARCB1
References, PMID: 33053319, 30343899, 36496390, 15640446, 15985610, 35477757
Leads to: step 4

Step 4: BRD7 binds SMARCC dimer:SMARCDs:SMARCE1:SMARCB1:ARID2
Inputs: BRD7 + SMARCC dimer:SMARCDs:SMARCE1:SMARCB1:ARID2
Outputs: SMARCC dimer:SMARCDs:SMARCE1:SMARCB1:ARID2:BRD7
Takes place in: nucleoplasm
BRD7 is a pBAF-specific component (Kaeser et al, 2008; Mashtalir et al, 2018; Mashtalir et al, 2020; Yuan et al, 2022; Wang et al, 2022; Michel et al, 2018). BRD7 is a bromodomain-containing protein that binds to acetylated histones (Peng et al, 2006; Sun et al, 2007; Filippakopoulos et al, 2012; Flynn et al, 2015). Deletion analysis suggests that BRD7 is recruited after ARID2 and before recruitment of the ATPase catalytic module (Mashtalir et al, 2018; Mashtalir et al, 2020).
Where:
  SMARCC dimer:SMARCDs:SMARCE1:SMARCB1:ARID2:BRD7 = complex of ARID2, BRD7, SMARCC dimer:SMARCDs:SMARCE1:SMARCB1
References, PMID: 33053319, 30343899, 36496390, 17498659, 22464331, 26365797, 30397315, 35477757, 18809673, 16265664
Leads to: step 5

Step 5: PHF10 binds SMARCC dimer:SMARCDs:SMARCE1:SMARCB1:ARID2:BRD7
Inputs: PHF10 + SMARCC dimer:SMARCDs:SMARCE1:SMARCB1:ARID2:BRD7
Outputs: SMARCC dimer:SMARCDs:SMARCE1:SMARCB1:ARID2:BRD7:PHF10
Takes place in: nucleoplasm
PHF10 is a bromodomain-containing protein that is specifically part of the pBAF complex (Yuan et al, 2022; Wang et al, 2022; Mashtalir et al, 2018; Mashtalir et al, 2020; Michel et al, 2018). PHF10 interacts with pBAF-specific component ARID2 as well as with SMARCC and SMARCB1 (Wang et al, 2022; Yuan et al, 2022; Mashtalir et al, 2018; Mashtalir et al, 2020). Along with BRD7, PHF10 contributes to the histone tail recognition function of pBAF (Yuan et al, 2022; Wang et al, 2022). In melanoma cells, PHF10 has been shown to interact with MYC, helping to recruit pBAF to target gene promoters (Soshnikova et al, 2021).
Where:
  SMARCC dimer:SMARCDs:SMARCE1:SMARCB1:ARID2:BRD7:PHF10 = complex of ARID2, BRD7, PHF10, SMARCC dimer:SMARCDs:SMARCE1:SMARCB1
References, PMID: 33053319, 34465901, 36496390, 30343899, 30397315, 35477757
Leads to: step 6

Step 6: PBRM1-containing ATPase complex binds SMARCC dimer:SMARCDs:SMARCE1:SMARCB1:ARID2:BRD&:PHF10
Inputs: SMARCC dimer:SMARCDs:SMARCE1:SMARCB1:ARID2:BRD7:PHF10 + PBRM1 ATPase complex
Outputs: pBAF
Takes place in: nucleoplasm
Cryo-EM studies of the pBAF complex bound to a nucleosome support a model where the catalytic core of the complex SMARCA2/4, is linked to the core or base module through a regulatory actin-related protein (ARP) module consisting of ACTB and ACTL6 that interacts with the HSA (helicase-SANT-associated) region of SMARCA2/3 (Yuan et al, 2022; Wang et al, 2022; He et al, 2020). BCL7 proteins and the pBAF-specific factor PBRM1 appear to be integrated into the core/base module scaffolded by SMARCC, SMARCE1 and SMARCD1 (Wang et al, 2022; Yuan et al, 2022). BCL7 proteins also make contact with the HSA domain of SMARCA2/4 (Dietrich et al, 2023)
The existence of a distinct, separable ATPase module is supported by the purification of SMARCA4-containing complexes (Mashtalir et al, 2018). Distinct SMARCA4-containing fractions containing either SS18 or PBRM1 support the existence of mutually exclusive ATPase modules that are incorporated into either c- or ncBAF (SS18) or pBAF complexes (PBRM1), respectively (Mashtalir et al, 2018; Nakayama et al, 2017). From these studies, the ATPase module of the pBAF complex consists of SMARCA2/4, ACTB, ACTL6A/B, BCL7A/B/C and the pBAF-specific PBRM1 (Mashtalir et al, 2018; Mashtalir et al, 2020). Note, however, that the Cryo-EM studies support a model where PBRM1 is incorporated into pBAF as part of a BRD7:PHF10:PBRM1 module (Yuan et al, 2022; Wang et al, 2022).
Where:
  PBRM1 ATPase complex = complex of BCL7A,B,C, 2 PBRM1, ACTL6A, ACTB, SMARCA2,SMARCA4
  BCL7A,B,C = any of BCL7A, BCL7B, BCL7C
  SMARCA2,SMARCA4 = any of SMARCA2, SMARCA4
  pBAF = complex of ARID2, BRD7, PHF10, SMARCC dimer:SMARCDs:SMARCE1:SMARCB1, PBRM1 ATPase complex
References, PMID: 33053319, 28945250, 36496390, 30343899, 35477757, 32001526, 36801810

Members (18): ACTB, ACTL6A, ARID2, BCL7A, BCL7B, BCL7C, BRD7, PBRM1, PHF10, SMARCA2, SMARCA4, SMARCB1, SMARCC1, SMARCC2, SMARCD1, SMARCD2, SMARCD3, SMARCE1